ETS2: innate immunity interactions
Curated in InnateDB. Organism: Homo sapiens.

ERG interacts with ETS2 (physical association). pull down, PMID 9681824
ETS2 interacts with EGR1 (physical association; ETS2 dna). chromatin immunoprecipitation assay, prostate cancer cell line, PMID 19032775
ETS2 interacts with GFI1 (physical association; ETS2 dna). chromatin immunoprecipitation assay, epithelial cell, cervical cancer cell line, PMID 16287849
ETS2 interacts with TLR9 (physical association). electrophoretic mobility shift assay, PMID 15294971